Reaction: Periplasmic lipopolysaccharide group O:43 with a very long O antigen polysaccharide [side 1] = Periplasmic lipopolysaccharide group O:43 with a very long O antigen polysaccharide [side 2]
Mass and charge balanced. Transport between compartments.
Compounds:
- Periplasmic lipopolysaccharide group O:43 with a very long O antigen polysaccharide (MNXM1092134; biggM:LPS43_VL)

The same reaction in each source database:
- BiGG: Periplasmic lipopolysaccharide group O:43 with a very long O antigen polysaccharide [model boundary] = Periplasmic lipopolysaccharide group O:43 with a very long O antigen polysaccharide [extracellular]
- BiGG: Periplasmic lipopolysaccharide group O:43 with a very long O antigen polysaccharide [extracellular] = Periplasmic lipopolysaccharide group O:43 with a very long O antigen polysaccharide [periplasm]

Names: Lipopolysaccharide with a very long O-antigenconsisting of 15 repeat unitsgroup O:43 export; Lipopolysaccharide with very long O-antigen consisting of 100 repeat units group O:43 lpt translocase via ATP binding cassette

Source identifiers: BiGG EX_LPS43_VL_e, BiGG LPS43TVL
MetaNetX MNXR156520
